MNXR153503: reaction in the MetaNetX namespace

Reaction: Cyclopropanated keto-meroacid ACP (2 cyclopropane rings) + AMP = Cyclopropanated keto-meroacid AMP (2 cyclopropane rings) + acyl carrier protein
Not balanced or not checked.

The same reaction in each source database:
- BiGG FAMPL3: Acyl carrier protein + Cyclopropanated keto-meroacid AMP (2 cyclopropane rings) = AMP C10H12N5O7P + H+ + Cyclopropanated keto-meroacid ACP (2 cyclopropane rings)
